Fatty acid biosynthesis in Chlamydia caviae (strain ATCC VR-813 / DSM 19441 / 03DC25 / GPIC) (Chlamydophila caviae)

Class: Lipid metabolism

Member: Acyl carrier protein, gene acpP (CCA_00487), UniProt Q823D5
  Location: Cytoplasm
  Function: Carrier of the growing fatty acid chain in fatty acid biosynthesis.
  Evidence for the pathway: by sequence model
Member: Beta-ketoacyl-[acyl-carrier-protein] synthase III, gene fabH (CCA_00484), UniProt Q820E6, EC 2.3.1.180
  malonyl-[ACP] + acetyl-CoA + H(+) = 3-oxobutanoyl-[ACP] + CO2 + CoA [RHEA:12080]
  Location: Cytoplasm
  Evidence for the pathway: by sequence model
